A KEGG ortholog group

Diseases:
Primary ciliary dyskinesia (H00564)

Functional classification:
KEGG Orthology (KO) > Brite Hierarchies > Protein families: signaling and cellular processes > Cilium and associated proteins
Cilium and associated proteins > Motile cilia and associated proteins > ODA docking complex

The ortholog described above: outer dynein arm-docking complex subunit 3
KEGG ortholog K23733
Symbol: ODAD3, CCDC151

Genes in model organisms:
Homo sapiens (human): ODAD3
Mus musculus (house mouse): Odad3
Drosophila melanogaster (fruit fly): 3L:<11881384..>11883546 CCDC151
Rattus norvegicus (rat): Odad3
Danio rerio (zebrafish): odad3

References:
Hjeij R et al. CCDC151 mutations cause primary ciliary dyskinesia by disruption of the outer dynein arm docking complex formation. Am J Hum Genet 95:257-74 (2014) doi:10.1016/j.ajhg.2014.08.005
